MNXR143879: sesaminol 2-O-glucosyltransferase

Reaction: UDP (MNXM1102128) + sesaminol 2-O-beta-D-glucoside (MNXM114426) + H(+) (MNXM1) = sesaminol (MNXM114425) + UDP-alpha-D-glucose (MNXM1364019)
Mass and charge balanced.
EC numbers: 2.4.1

The same reaction in each source database:
- MetaCyc RXN-13818 (sesaminol 2-O-glucosyltransferase): UDP-alpha-D-glucose + (+)-sesaminol => (+)-sesaminol 2-O-beta-D-glucoside + UDP + H+
- ModelSEED rxn45792 (sesaminol 2-O-glucosyltransferase): UDP-glucose + (+)-sesaminol = UDP + (+)-sesaminol 2-O-beta-D-glucoside
